C1a-C1a:C1z+*-*+C2c:*-*; C1a-C1a:C1z+*-*+C2c:*-*; C1c-C2c:*-*:C1a+C1b+C1y-C1a+C1b+C2b; C1y-C2b:C1z-*:C1c+C1x-C2c+C1b; C1y-C2b:C1z-*:C1x+C1z-C1b+C2c; C1y-C2b:C1z-*:C1x+C2y-C1b+C2c; C1z-C1z:C1y+*-*+O2x:C1a+C1a+C1y-C1a+C1a+C1y; C1z-C2b:C1a+C1y-*+*:C1x+C1z-C1b+C2c; C1z-C2c:C1a+C2y+*-*+*+C1a:C1x+C1z-C1b+C2b; C1z-C2c:C1y-*:C1a+C1x+C1y-C1a+C1b+C2b; C2x-C1b:*-*:C1x+C2y-C1b+C2c; C2y-C2c:C1z+*-*+C1a:C1y+C2x-C2b+C1b; O1a-O2x:*-C1z:C1y-C1y
KEGG reaction class RC02721 (atom-type changes at the reaction centre, the different atoms and the matched atoms)

[Substrate-product pairs]
- (S)-2,3-Epoxysqualene / Tirucalla-7,24-dien-3beta-ol

[Reactions]
- (S)-2,3-Epoxysqualene <=> Tirucalla-7,24-dien-3beta-ol (R09916)

[Pathways]
- Sesquiterpenoid and triterpenoid biosynthesis (rn00909)

[Orthologs]
- tirucalladienol synthase [EC:5.4.99.56] (K16205)
